MNXR134328: dTDP-4-dehydro-6-deoxy-D-glucose 3,5-epimerase

Reaction: GDP-4-dehydro-6-deoxy-L-mannose = dTDP-4-dehydro-6-deoxy-alpha-D-glucose
Not balanced or not checked.
EC numbers: 5.1.3.13 (dTDP-4-dehydrorhamnose 3,5-epimerase)

The same reaction in each source database:
- ModelSEED rxn02001 (dTDP-4-dehydro-6-deoxy-D-glucose 3,5-epimerase): dTDP-4-oxo-6-deoxy-D-glucose = GDP-4-oxo-L-rhamnose
